cyhalothrin (part 2 of 4)
Rattus norvegicus, Comparative Toxicogenomics Database, MeSH C037304

- [cypermethrin co-treated with decamethrin co-treated with fenvalerate co-treated with cyhalothrin co-treated with Allethrins] affects the expression of GDNF mRNA (PMID 34896426)
- [cypermethrin co-treated with decamethrin co-treated with fenvalerate co-treated with cyhalothrin co-treated with Allethrins] results in increased expression of GDNF mRNA (PMID 33396045)
- [Allethrins co-treated with cyhalothrin co-treated with cypermethrin co-treated with decamethrin co-treated with fenvalerate] results in decreased expression of GFRA1 mRNA (PMID 33051911)
- [cypermethrin co-treated with decamethrin co-treated with fenvalerate co-treated with cyhalothrin co-treated with Allethrins] results in decreased expression of GFRA1 mRNA (PMID 33396045, 34896426)
- [cypermethrin co-treated with decamethrin co-treated with fenvalerate co-treated with cyhalothrin co-treated with Allethrins] results in decreased expression of GIMAP8 protein (PMID 34896426)
- [cypermethrin co-treated with decamethrin co-treated with fenvalerate co-treated with cyhalothrin co-treated with Allethrins] results in decreased expression of GNL1 protein (PMID 34896426)
- [cypermethrin co-treated with decamethrin co-treated with fenvalerate co-treated with cyhalothrin co-treated with Allethrins] results in increased expression of GNRH1 protein (PMID 34896426)
- [cypermethrin co-treated with decamethrin co-treated with fenvalerate co-treated with cyhalothrin co-treated with Allethrins] results in decreased expression of GPHN protein (PMID 34896426)
- [cypermethrin co-treated with decamethrin co-treated with fenvalerate co-treated with cyhalothrin co-treated with Allethrins] affects the activity of GPT protein (PMID 35678313)
- [cypermethrin co-treated with decamethrin co-treated with fenvalerate co-treated with cyhalothrin co-treated with Allethrins] results in increased activity of GPT protein (PMID 33396045)
- [cypermethrin co-treated with decamethrin co-treated with fenvalerate co-treated with cyhalothrin co-treated with Allethrins] results in decreased expression of GRIA3 protein (PMID 34896426)
- [cypermethrin co-treated with decamethrin co-treated with fenvalerate co-treated with cyhalothrin co-treated with Allethrins] results in decreased expression of GRIK5 protein (PMID 34896426)
- [cypermethrin co-treated with decamethrin co-treated with fenvalerate co-treated with cyhalothrin co-treated with Allethrins] results in decreased expression of GRM1 protein (PMID 34896426)
- [cypermethrin co-treated with decamethrin co-treated with fenvalerate co-treated with cyhalothrin co-treated with Allethrins] results in decreased expression of GRM5 protein (PMID 34896426)
- [cypermethrin co-treated with decamethrin co-treated with fenvalerate co-treated with cyhalothrin co-treated with Allethrins] results in decreased expression of GRN protein (PMID 34896426)
- [cypermethrin co-treated with decamethrin co-treated with fenvalerate co-treated with cyhalothrin co-treated with Allethrins] results in decreased expression of GTF2I protein (PMID 34896426)
- [cypermethrin co-treated with decamethrin co-treated with fenvalerate co-treated with cyhalothrin co-treated with Allethrins] results in decreased expression of GUCY2E protein (PMID 34896426)
- [cypermethrin co-treated with decamethrin co-treated with fenvalerate co-treated with cyhalothrin co-treated with Allethrins] results in decreased expression of HADHA protein (PMID 34896426)
- [Allethrins co-treated with cyhalothrin co-treated with cypermethrin co-treated with decamethrin co-treated with fenvalerate] affects the expression of HDAC1 mRNA (PMID 33051911)
- [cypermethrin co-treated with decamethrin co-treated with fenvalerate co-treated with cyhalothrin co-treated with Allethrins] results in decreased expression of HDAC1 mRNA (PMID 33396045)
- [cypermethrin co-treated with decamethrin co-treated with fenvalerate co-treated with cyhalothrin co-treated with Allethrins] results in increased expression of HDAC1 mRNA (PMID 34896426)
- [Allethrins co-treated with cyhalothrin co-treated with cypermethrin co-treated with decamethrin co-treated with fenvalerate] affects the expression of HDAC10 mRNA (PMID 33051911)
- [cypermethrin co-treated with decamethrin co-treated with fenvalerate co-treated with cyhalothrin co-treated with Allethrins] results in decreased expression of HDAC10 mRNA (PMID 33396045, 34896426)
- [Allethrins co-treated with cyhalothrin co-treated with cypermethrin co-treated with decamethrin co-treated with fenvalerate] affects the expression of HDAC4 mRNA (PMID 33051911)
- [cypermethrin co-treated with decamethrin co-treated with fenvalerate co-treated with cyhalothrin co-treated with Allethrins] affects the expression of HDAC4 mRNA (PMID 33396045, 34896426)
- [fenvalerate co-treated with Allethrins co-treated with cypermethrin co-treated with decamethrin co-treated with cyhalothrin] results in decreased expression of HDAC4 mRNA (PMID 36053783)
- [cypermethrin co-treated with decamethrin co-treated with fenvalerate co-treated with cyhalothrin co-treated with Allethrins] affects the expression of HDC mRNA (PMID 34896426)
- [cypermethrin co-treated with decamethrin co-treated with fenvalerate co-treated with cyhalothrin co-treated with Allethrins] results in decreased expression of HIF1A mRNA (PMID 33396045)
- [cypermethrin co-treated with decamethrin co-treated with fenvalerate co-treated with cyhalothrin co-treated with Allethrins] results in increased expression of HIF1A mRNA (PMID 34896426)
- [cypermethrin co-treated with decamethrin co-treated with fenvalerate co-treated with cyhalothrin co-treated with Allethrins] results in decreased expression of HIF3A protein (PMID 34896426)
- [Allethrins co-treated with cyhalothrin co-treated with cypermethrin co-treated with decamethrin co-treated with fenvalerate] results in decreased expression of HMGCR mRNA (PMID 33051911)
- [cypermethrin co-treated with decamethrin co-treated with fenvalerate co-treated with cyhalothrin co-treated with Allethrins] affects the expression of HMGCR mRNA (PMID 34896426)
- [cypermethrin co-treated with decamethrin co-treated with fenvalerate co-treated with cyhalothrin co-treated with Allethrins] results in decreased expression of HMGCR mRNA (PMID 33396045)
- [fenvalerate co-treated with Allethrins co-treated with cypermethrin co-treated with decamethrin co-treated with cyhalothrin] results in increased expression of HMGCR mRNA (PMID 36053783)
- [Allethrins co-treated with cyhalothrin co-treated with cypermethrin co-treated with decamethrin co-treated with fenvalerate] results in decreased expression of HMGCS1 mRNA (PMID 33051911)
- [cypermethrin co-treated with decamethrin co-treated with fenvalerate co-treated with cyhalothrin co-treated with Allethrins] affects the expression of HMGCS1 mRNA (PMID 34896426)
- [cypermethrin co-treated with decamethrin co-treated with fenvalerate co-treated with cyhalothrin co-treated with Allethrins] results in decreased expression of HMGCS1 mRNA (PMID 33396045)
- [fenvalerate co-treated with Allethrins co-treated with cypermethrin co-treated with decamethrin co-treated with cyhalothrin] results in increased expression of HMGCS1 mRNA (PMID 36053783)
- [cypermethrin co-treated with decamethrin co-treated with fenvalerate co-treated with cyhalothrin co-treated with Allethrins] affects the expression of HMOX1 mRNA (PMID 34896426)
- [cypermethrin co-treated with decamethrin co-treated with fenvalerate co-treated with cyhalothrin co-treated with Allethrins] results in decreased expression of HMOX1 mRNA (PMID 33396045)
- [Allethrins co-treated with cyhalothrin co-treated with cypermethrin co-treated with decamethrin co-treated with fenvalerate] results in decreased expression of HP1BP3 mRNA (PMID 33051911)
- [cypermethrin co-treated with decamethrin co-treated with fenvalerate co-treated with cyhalothrin co-treated with Allethrins] affects the expression of HP1BP3 mRNA (PMID 34896426)
- [cypermethrin co-treated with decamethrin co-treated with fenvalerate co-treated with cyhalothrin co-treated with Allethrins] results in decreased expression of HP1BP3 mRNA (PMID 33396045)
- [Allethrins co-treated with cyhalothrin co-treated with cypermethrin co-treated with decamethrin co-treated with fenvalerate] results in decreased expression of HSD17B3 mRNA (PMID 33051911)
- [cypermethrin co-treated with decamethrin co-treated with fenvalerate co-treated with cyhalothrin co-treated with Allethrins] affects the expression of HSD17B3 mRNA (PMID 33396045, 34896426)
- Taurine inhibits the reaction [cyhalothrin results in decreased expression of HSD17B3 mRNA] (PMID 29506456)
- [Allethrins co-treated with cyhalothrin co-treated with cypermethrin co-treated with decamethrin co-treated with fenvalerate] affects the expression of HSD3B1 mRNA (PMID 33051911)
- [cypermethrin co-treated with decamethrin co-treated with fenvalerate co-treated with cyhalothrin co-treated with Allethrins] affects the expression of HSD3B1 mRNA (PMID 34896426)
- [cypermethrin co-treated with decamethrin co-treated with fenvalerate co-treated with cyhalothrin co-treated with Allethrins] results in increased expression of HSD3B1 mRNA (PMID 33396045)
- [Allethrins co-treated with cyhalothrin co-treated with cypermethrin co-treated with decamethrin co-treated with fenvalerate] results in decreased expression of HSF2 mRNA (PMID 33051911)
- [cypermethrin co-treated with decamethrin co-treated with fenvalerate co-treated with cyhalothrin co-treated with Allethrins] affects the expression of HSF2 mRNA (PMID 34896426)
- [cypermethrin co-treated with decamethrin co-treated with fenvalerate co-treated with cyhalothrin co-treated with Allethrins] results in decreased expression of HSF2 mRNA (PMID 33396045)
- [cypermethrin co-treated with decamethrin co-treated with fenvalerate co-treated with cyhalothrin co-treated with Allethrins] results in decreased expression of HTRA4 protein (PMID 34896426)
- thymoquinone inhibits the reaction [cyhalothrin results in increased expression of IFNG mRNA] (PMID 26645134)
- thymoquinone inhibits the reaction [cyhalothrin results in increased expression of IFNG protein] (PMID 26645134)
- [cypermethrin co-treated with decamethrin co-treated with fenvalerate co-treated with cyhalothrin co-treated with Allethrins] results in decreased expression of IGSF9 protein (PMID 34896426)
- thymoquinone inhibits the reaction [cyhalothrin results in decreased expression of IL10 mRNA] (PMID 26645134)
- thymoquinone inhibits the reaction [cyhalothrin results in decreased expression of IL10 protein] (PMID 26645134)
- thymoquinone inhibits the reaction [cyhalothrin results in increased expression of IL1B mRNA] (PMID 26645134)
- thymoquinone inhibits the reaction [cyhalothrin results in increased expression of IL1B protein] (PMID 26645134)
- thymoquinone inhibits the reaction [cyhalothrin results in decreased expression of IL4 mRNA] (PMID 26645134)
- thymoquinone inhibits the reaction [cyhalothrin results in decreased expression of IL4 protein] (PMID 26645134)
- thymoquinone inhibits the reaction [cyhalothrin results in increased expression of IL6 mRNA] (PMID 26645134)
- thymoquinone inhibits the reaction [cyhalothrin results in increased expression of IL6 protein] (PMID 26645134)
- [Allethrins co-treated with cyhalothrin co-treated with cypermethrin co-treated with decamethrin co-treated with fenvalerate] results in decreased expression of INHBA mRNA (PMID 33051911)
- [cypermethrin co-treated with decamethrin co-treated with fenvalerate co-treated with cyhalothrin co-treated with Allethrins] affects the expression of INHBA mRNA (PMID 33396045)
- [cypermethrin co-treated with decamethrin co-treated with fenvalerate co-treated with cyhalothrin co-treated with Allethrins] results in increased expression of INHBA protein (PMID 34896426)
- [cypermethrin co-treated with decamethrin co-treated with fenvalerate co-treated with cyhalothrin co-treated with Allethrins] results in decreased expression of INSR protein (PMID 34896426)
- [cypermethrin co-treated with decamethrin co-treated with fenvalerate co-treated with cyhalothrin co-treated with Allethrins] results in decreased expression of INSRR protein (PMID 34896426)
- [cypermethrin co-treated with decamethrin co-treated with fenvalerate co-treated with cyhalothrin co-treated with Allethrins] results in decreased expression of INTS14 protein (PMID 34896426)
- [cypermethrin co-treated with decamethrin co-treated with fenvalerate co-treated with cyhalothrin co-treated with Allethrins] results in decreased expression of IQSEC3 protein (PMID 34896426)
- [cypermethrin co-treated with decamethrin co-treated with fenvalerate co-treated with cyhalothrin co-treated with Allethrins] results in decreased expression of ITPKC protein (PMID 34896426)
- [cypermethrin co-treated with decamethrin co-treated with fenvalerate co-treated with cyhalothrin co-treated with Allethrins] results in decreased expression of ITSN1 protein (PMID 34896426)
- [cypermethrin co-treated with decamethrin co-treated with fenvalerate co-treated with cyhalothrin co-treated with Allethrins] results in decreased expression of KBTBD8 protein (PMID 34896426)
- [cypermethrin co-treated with decamethrin co-treated with fenvalerate co-treated with cyhalothrin co-treated with Allethrins] results in decreased expression of KCNA5 protein (PMID 34896426)
- [cypermethrin co-treated with decamethrin co-treated with fenvalerate co-treated with cyhalothrin co-treated with Allethrins] results in decreased expression of KCNB2 protein (PMID 34896426)
- [cypermethrin co-treated with decamethrin co-treated with fenvalerate co-treated with cyhalothrin co-treated with Allethrins] results in decreased expression of KCNH3 protein (PMID 34896426)
- [cypermethrin co-treated with decamethrin co-treated with fenvalerate co-treated with cyhalothrin co-treated with Allethrins] results in decreased expression of KCNT1 protein (PMID 34896426)
- [cypermethrin co-treated with decamethrin co-treated with fenvalerate co-treated with cyhalothrin co-treated with Allethrins] results in decreased expression of KDM3A protein (PMID 34896426)
- [cypermethrin co-treated with decamethrin co-treated with fenvalerate co-treated with cyhalothrin co-treated with Allethrins] affects the expression of KISS1 protein (PMID 34896426)
- [fenvalerate co-treated with Allethrins co-treated with cypermethrin co-treated with decamethrin co-treated with cyhalothrin] results in increased expression of KISS1 protein (PMID 36053783)
- [Allethrins co-treated with cyhalothrin co-treated with cypermethrin co-treated with decamethrin co-treated with fenvalerate] results in decreased expression of KITLG mRNA (PMID 33051911)
- [cypermethrin co-treated with decamethrin co-treated with fenvalerate co-treated with cyhalothrin co-treated with Allethrins] affects the expression of KITLG mRNA (PMID 34896426)
- [cypermethrin co-treated with decamethrin co-treated with fenvalerate co-treated with cyhalothrin co-treated with Allethrins] results in increased expression of KITLG mRNA (PMID 33396045)
- [cypermethrin co-treated with decamethrin co-treated with fenvalerate co-treated with cyhalothrin co-treated with Allethrins] results in decreased expression of KLF4 mRNA (PMID 33396045)
- [cypermethrin co-treated with decamethrin co-treated with fenvalerate co-treated with cyhalothrin co-treated with Allethrins] results in decreased expression of L3MBTL2 protein (PMID 34896426)
- [cypermethrin co-treated with decamethrin co-treated with fenvalerate co-treated with cyhalothrin co-treated with Allethrins] results in decreased expression of LCT protein (PMID 34896426)
- [cypermethrin co-treated with decamethrin co-treated with fenvalerate co-treated with cyhalothrin co-treated with Allethrins] results in decreased expression of LEF1 protein (PMID 34896426)
- [cypermethrin co-treated with decamethrin co-treated with fenvalerate co-treated with cyhalothrin co-treated with Allethrins] results in decreased expression of LEPR protein (PMID 34896426)
- [cypermethrin co-treated with decamethrin co-treated with fenvalerate co-treated with cyhalothrin co-treated with Allethrins] results in decreased expression of LHB protein (PMID 34896426)
- [fenvalerate co-treated with Allethrins co-treated with cypermethrin co-treated with decamethrin co-treated with cyhalothrin] results in decreased expression of LHB protein (PMID 36053783)
- Taurine inhibits the reaction [cyhalothrin results in decreased expression of LHB protein] (PMID 29506456)
- [Allethrins co-treated with cyhalothrin co-treated with cypermethrin co-treated with decamethrin co-treated with fenvalerate] affects the expression of LHCGR mRNA (PMID 33051911)
- [cypermethrin co-treated with decamethrin co-treated with fenvalerate co-treated with cyhalothrin co-treated with Allethrins] results in decreased expression of LHCGR mRNA (PMID 34896426)
- [cypermethrin co-treated with decamethrin co-treated with fenvalerate co-treated with cyhalothrin co-treated with Allethrins] results in increased expression of LHCGR mRNA (PMID 33396045)
- [fenvalerate co-treated with Allethrins co-treated with cypermethrin co-treated with decamethrin co-treated with cyhalothrin] results in decreased expression of LHR mRNA (PMID 36053783)
- [cypermethrin co-treated with decamethrin co-treated with fenvalerate co-treated with cyhalothrin co-treated with Allethrins] results in decreased expression of LPAR3 protein (PMID 34896426)
- [cypermethrin co-treated with decamethrin co-treated with fenvalerate co-treated with cyhalothrin co-treated with Allethrins] results in decreased expression of LPP protein (PMID 34896426)
- [cypermethrin co-treated with decamethrin co-treated with fenvalerate co-treated with cyhalothrin co-treated with Allethrins] results in decreased expression of LRRC8C protein (PMID 34896426)
- [cypermethrin co-treated with decamethrin co-treated with fenvalerate co-treated with cyhalothrin co-treated with Allethrins] results in decreased expression of LTBP2 protein (PMID 34896426)
- [cypermethrin co-treated with decamethrin co-treated with fenvalerate co-treated with cyhalothrin co-treated with Allethrins] results in decreased expression of MAGI2 protein (PMID 34896426)
- [cypermethrin co-treated with decamethrin co-treated with fenvalerate co-treated with cyhalothrin co-treated with Allethrins] results in increased expression of MAMDC4 protein (PMID 34896426)
- [cypermethrin co-treated with decamethrin co-treated with fenvalerate co-treated with cyhalothrin co-treated with Allethrins] results in decreased expression of MAN1B1 protein (PMID 34896426)
- [cypermethrin co-treated with decamethrin co-treated with fenvalerate co-treated with cyhalothrin co-treated with Allethrins] results in decreased expression of MAN2C1 protein (PMID 34896426)
- [cypermethrin co-treated with decamethrin co-treated with fenvalerate co-treated with cyhalothrin co-treated with Allethrins] results in decreased expression of MAP3K1 protein (PMID 34896426)
- [cypermethrin co-treated with decamethrin co-treated with fenvalerate co-treated with cyhalothrin co-treated with Allethrins] results in decreased expression of MARK1 protein (PMID 34896426)
- [cypermethrin co-treated with decamethrin co-treated with fenvalerate co-treated with cyhalothrin co-treated with Allethrins] results in decreased expression of MAST1 protein (PMID 34896426)
- [cypermethrin co-treated with decamethrin co-treated with fenvalerate co-treated with cyhalothrin co-treated with Allethrins] results in decreased expression of MCM9 protein (PMID 34896426)
- [cypermethrin co-treated with decamethrin co-treated with fenvalerate co-treated with cyhalothrin co-treated with Allethrins] results in decreased expression of MCMDC2 protein (PMID 34896426)
- [cypermethrin co-treated with decamethrin co-treated with fenvalerate co-treated with cyhalothrin co-treated with Allethrins] affects the expression of MDGA2 protein (PMID 34896426)
- [cypermethrin co-treated with decamethrin co-treated with fenvalerate co-treated with cyhalothrin co-treated with Allethrins] results in decreased expression of MED23 protein (PMID 34896426)
- [cypermethrin co-treated with decamethrin co-treated with fenvalerate co-treated with cyhalothrin co-treated with Allethrins] results in decreased expression of MLEC protein (PMID 34896426)
- [cypermethrin co-treated with decamethrin co-treated with fenvalerate co-treated with cyhalothrin co-treated with Allethrins] results in decreased expression of MMEL1 protein (PMID 34896426)
- [cypermethrin co-treated with decamethrin co-treated with fenvalerate co-treated with cyhalothrin co-treated with Allethrins] results in decreased expression of MRC2 protein (PMID 34896426)
- [cypermethrin co-treated with decamethrin co-treated with fenvalerate co-treated with cyhalothrin co-treated with Allethrins] results in decreased expression of MYLIP protein (PMID 34896426)
- [cypermethrin co-treated with decamethrin co-treated with fenvalerate co-treated with cyhalothrin co-treated with Allethrins] results in decreased expression of MYO1A protein (PMID 34896426)
- [cypermethrin co-treated with decamethrin co-treated with fenvalerate co-treated with cyhalothrin co-treated with Allethrins] results in increased expression of NBR1 protein (PMID 34896426)
- [Allethrins co-treated with cyhalothrin co-treated with cypermethrin co-treated with decamethrin co-treated with fenvalerate] results in decreased expression of NCOA7 mRNA (PMID 33051911)
- [cypermethrin co-treated with decamethrin co-treated with fenvalerate co-treated with cyhalothrin co-treated with Allethrins] results in decreased expression of NCOA7 mRNA (PMID 33396045, 34896426)
- [fenvalerate co-treated with Allethrins co-treated with cypermethrin co-treated with decamethrin co-treated with cyhalothrin] results in decreased expression of NCOA7 mRNA (PMID 36053783)
- [cypermethrin co-treated with decamethrin co-treated with fenvalerate co-treated with cyhalothrin co-treated with Allethrins] affects the expression of NFE2L2 mRNA (PMID 34896426)
- [cypermethrin co-treated with decamethrin co-treated with fenvalerate co-treated with cyhalothrin co-treated with Allethrins] results in decreased expression of NFE2L2 mRNA (PMID 33396045)
- cyhalothrin promotes the reaction [NGF protein results in decreased expression of TUBA3A mRNA] (PMID 28385489)
- cyhalothrin promotes the reaction [NGF protein results in increased expression of TUBB3 mRNA] (PMID 28385489)
- [cypermethrin co-treated with decamethrin co-treated with fenvalerate co-treated with cyhalothrin co-treated with Allethrins] results in decreased expression of NLK protein (PMID 34896426)
- [cypermethrin co-treated with decamethrin co-treated with fenvalerate co-treated with cyhalothrin co-treated with Allethrins] results in decreased expression of NOC4L protein (PMID 34896426)
- [cypermethrin co-treated with decamethrin co-treated with fenvalerate co-treated with cyhalothrin co-treated with Allethrins] results in decreased expression of NPL protein (PMID 34896426)
- [cypermethrin co-treated with decamethrin co-treated with fenvalerate co-treated with cyhalothrin co-treated with Allethrins] results in decreased expression of NPR2 protein (PMID 34896426)
- [cypermethrin co-treated with decamethrin co-treated with fenvalerate co-treated with cyhalothrin co-treated with Allethrins] affects the expression of NQO1 mRNA (PMID 34896426)
- [cypermethrin co-treated with decamethrin co-treated with fenvalerate co-treated with cyhalothrin co-treated with Allethrins] results in decreased expression of NQO1 mRNA (PMID 33396045)
- [fenvalerate co-treated with Allethrins co-treated with cypermethrin co-treated with decamethrin co-treated with cyhalothrin] results in decreased expression of NQO1 mRNA (PMID 36053783)
- [Allethrins co-treated with cyhalothrin co-treated with cypermethrin co-treated with decamethrin co-treated with fenvalerate] results in decreased expression of NR0B1 mRNA (PMID 33051911)
- [cypermethrin co-treated with decamethrin co-treated with fenvalerate co-treated with cyhalothrin co-treated with Allethrins] results in decreased expression of NR0B1 mRNA (PMID 34896426)
- [cypermethrin co-treated with decamethrin co-treated with fenvalerate co-treated with cyhalothrin co-treated with Allethrins] results in increased expression of NR0B1 mRNA (PMID 33396045)
- [cypermethrin co-treated with decamethrin co-treated with fenvalerate co-treated with cyhalothrin co-treated with Allethrins] results in decreased expression of NR3C2 protein (PMID 34896426)
- [cypermethrin co-treated with decamethrin co-treated with fenvalerate co-treated with cyhalothrin co-treated with Allethrins] affects the expression of NR5A1 mRNA (PMID 33396045)
- [cypermethrin co-treated with decamethrin co-treated with fenvalerate co-treated with cyhalothrin co-treated with Allethrins] results in decreased expression of NRXN2 protein (PMID 34896426)
- [cypermethrin co-treated with decamethrin co-treated with fenvalerate co-treated with cyhalothrin co-treated with Allethrins] results in increased expression of OAS3 protein (PMID 34896426)
- [cypermethrin co-treated with decamethrin co-treated with fenvalerate co-treated with cyhalothrin co-treated with Allethrins] results in decreased expression of ODF2 protein (PMID 34896426)
- [cypermethrin co-treated with decamethrin co-treated with fenvalerate co-treated with cyhalothrin co-treated with Allethrins] results in decreased expression of OR6A2 protein (PMID 34896426)
- [cypermethrin co-treated with decamethrin co-treated with fenvalerate co-treated with cyhalothrin co-treated with Allethrins] results in decreased expression of ORC4 protein (PMID 34896426)
- [Allethrins co-treated with cyhalothrin co-treated with cypermethrin co-treated with decamethrin co-treated with fenvalerate] results in decreased expression of OVOL1 mRNA (PMID 33051911)
- [cypermethrin co-treated with decamethrin co-treated with fenvalerate co-treated with cyhalothrin co-treated with Allethrins] affects the expression of OVOL1 mRNA (PMID 34896426)
- [cypermethrin co-treated with decamethrin co-treated with fenvalerate co-treated with cyhalothrin co-treated with Allethrins] results in decreased expression of OVOL1 mRNA (PMID 33396045)
- [cypermethrin co-treated with decamethrin co-treated with fenvalerate co-treated with cyhalothrin co-treated with Allethrins] affects the expression of PACS1 protein (PMID 34896426)
- [cypermethrin co-treated with decamethrin co-treated with fenvalerate co-treated with cyhalothrin co-treated with Allethrins] results in decreased expression of PAF1 protein (PMID 34896426)
- [cypermethrin co-treated with decamethrin co-treated with fenvalerate co-treated with cyhalothrin co-treated with Allethrins] results in decreased expression of PALM protein (PMID 34896426)
- [Allethrins co-treated with cyhalothrin co-treated with cypermethrin co-treated with decamethrin co-treated with fenvalerate] affects the expression of PCNA mRNA (PMID 33051911)
- [cypermethrin co-treated with decamethrin co-treated with fenvalerate co-treated with cyhalothrin co-treated with Allethrins] results in decreased expression of PCNA mRNA (PMID 33396045)
- [cypermethrin co-treated with decamethrin co-treated with fenvalerate co-treated with cyhalothrin co-treated with Allethrins] results in increased expression of PCNA mRNA (PMID 34896426)
- [fenvalerate co-treated with Allethrins co-treated with cypermethrin co-treated with decamethrin co-treated with cyhalothrin] results in decreased expression of PCNA mRNA (PMID 36053783)
- [Allethrins co-treated with cyhalothrin co-treated with cypermethrin co-treated with decamethrin co-treated with fenvalerate] results in decreased expression of PDE4B mRNA (PMID 33051911)
- [cypermethrin co-treated with decamethrin co-treated with fenvalerate co-treated with cyhalothrin co-treated with Allethrins] results in decreased expression of PDE4B mRNA (PMID 33396045)
- [cypermethrin co-treated with decamethrin co-treated with fenvalerate co-treated with cyhalothrin co-treated with Allethrins] results in decreased expression of PDS5A protein (PMID 34896426)
- [cypermethrin co-treated with decamethrin co-treated with fenvalerate co-treated with cyhalothrin co-treated with Allethrins] results in decreased expression of PELP1 protein (PMID 34896426)
- [cypermethrin co-treated with decamethrin co-treated with fenvalerate co-treated with cyhalothrin co-treated with Allethrins] affects the expression of PEX6 protein (PMID 34896426)
- [cypermethrin co-treated with decamethrin co-treated with fenvalerate co-treated with cyhalothrin co-treated with Allethrins] results in decreased expression of PGAP1 protein (PMID 34896426)
- [cypermethrin co-treated with decamethrin co-treated with fenvalerate co-treated with cyhalothrin co-treated with Allethrins] results in decreased expression of PHACTR1 protein (PMID 34896426)
- [cypermethrin co-treated with decamethrin co-treated with fenvalerate co-treated with cyhalothrin co-treated with Allethrins] results in decreased expression of PIK3CA protein (PMID 34896426)
- [cypermethrin co-treated with decamethrin co-treated with fenvalerate co-treated with cyhalothrin co-treated with Allethrins] results in decreased expression of PIK3CB protein (PMID 34896426)
